MNXR199817: reaction in the MetaNetX namespace

Reaction: UDP + 2,3-bis-O-sesterterpanyl-sn-glycero-1-phospho-1'-(2'-O-alpha-D-glucosyl)-myo-inositol + H(+) = UDP-alpha-D-glucose + 2,3-bis-O-sesterterpanyl-sn-glycero-1-phospho-1'-myo-inositol
Mass and charge balanced.
Compounds:
- UDP (MNXM1102128; chebi:58223), C9H11N2O12P2, charge -3, SMILES O=C1C=CN([C@@H]2O[C@H](COP(=O)([O-])OP(=O)([O-])[O-])[C@@H](O)[C@H]2O)C(=O)N1
- 2,3-bis-O-sesterterpanyl-sn-glycero-1-phospho-1'-(2'-O-alpha-D-glucosyl)-myo-inositol (MNXM1559714; metacycM:CPD-25563), C65H128O16P, charge -1, SMILES CC(C)CCC[C@@H](C)CCC[C@@H](C)CCC[C@@H](C)CCC[C@@H](C)CCOC[C@@H](COP(=O)([O-])O[C@H]1[C@H](O)[C@@H](O)[C@H](O)[C@@H](O)[C@H]1O[C@H]1O[C@H](CO)[C@@H](O)[C@H](O)[C@H]1O)OCC[C@H](C)CCC[C@H](C)CCC[C@H](C)CCC[C@H](C)CCCC(C)C
- H(+) (MNXM1; mnx:PROTON), H, charge 1, SMILES [H+]
- UDP-alpha-D-glucose (MNXM1364019; chebi:58885), C15H22N2O17P2, charge -2, SMILES O=C1C=CN([C@@H]2O[C@H](COP(=O)([O-])OP(=O)([O-])O[C@H]3O[C@H](CO)[C@@H](O)[C@H](O)[C@H]3O)[C@@H](O)[C@H]2O)C(=O)N1
- 2,3-bis-O-sesterterpanyl-sn-glycero-1-phospho-1'-myo-inositol (MNXM1559712; metacycM:CPD-25561), C59H118O11P, charge -1, SMILES CC(C)CCC[C@@H](C)CCC[C@@H](C)CCC[C@@H](C)CCC[C@@H](C)CCOC[C@@H](COP(=O)([O-])O[C@@H]1[C@H](O)[C@H](O)[C@@H](O)[C@H](O)[C@H]1O)OCC[C@H](C)CCC[C@H](C)CCC[C@H](C)CCC[C@H](C)CCCC(C)C
EC numbers: 2.4.1

The same reaction in each source database:
- MetaCyc RXN-23129: UDP-alpha-D-glucose + 2,3-bis-O-sesterterpanyl-sn-glycero-1-phospho-1'-myo-inositol => 2,3-bis-O-sesterterpanyl-sn-glycero-1-phospho-1'-(2'-O-alpha-D-glucosyl)-myo-inositol + UDP + H+
